Pathway: lipopolysaccharide biosynthesis
Organism: Acaryochloris marina (strain MBIC 11017)

Class: Bacterial outer membrane biogenesis

Member: 2-dehydro-3-deoxyphosphooctonate aldolase, gene kdsA (AM1_2195), UniProt B0BZZ8, EC 2.5.1.55
  D-arabinose 5-phosphate + phosphoenolpyruvate + H2O = 3-deoxy-alpha-D-manno-2-octulosonate-8-phosphate + phosphate [RHEA:14053]
  Location: Cytoplasm
  Evidence for the pathway: by sequence model
Member: 3-deoxy-manno-octulosonate cytidylyltransferase, gene kdsB (AM1_2194), UniProt B0BZZ7, EC 2.7.7.38
  3-deoxy-alpha-D-manno-oct-2-ulosonate + CTP = CMP-3-deoxy-beta-D-manno-octulosonate + diphosphate [RHEA:23448]
  Location: Cytoplasm
  Function: Activates KDO (a required 8-carbon sugar) for incorporation into bacterial lipopolysaccharide in Gram-negative bacteria.
  Evidence for the pathway: by sequence model
